Pathway figure: Schematic of the polyamine biosynthetic pathway in T
Paper: Discovery of Potent and Selective Inhibitors of Trypanosoma brucei Ornithine Decarboxylase. David C. Smithson, et al. J Biol Chem. 2010 May 28;285(22):16771-16781. PMC2878083, FIGURE 1

Caption: Schematic of the polyamine biosynthetic pathway in T. brucei. The following abbreviations are used: S-adenosylmethionine decarboxylase (SAMDC), S-adenosylmethionine (S-AdoMet), 5′-methylthioadenosine (MTA), decarboxylated S-adenosylmethionine (DC-S-AdoMet), putrescine (Put), spermidine (Spd), spermidine synthase (SpdS), DFMO, glutathionyl spermidine synthase (GSS), trypanothione synthase (TryS), trypanothione reductase (TryR), and reactive oxygen species (ROS).
